Possible Homo sapiens genes, matched automatically to the figure's text: BRWD3, RAB27A, RAMAC, CCDC26, PHGDH, RBPJ

Caption: Brief overview of the Notch pathway with indication of sites for targeted control of the Notch signaling pathway. Notch receptors have an extracellular domain comprised of epidermal growth factor (EGF)-like repeats and three Lin-12 Notch repeats (LNR). Ligand binding triggers sequential receptor cleavages involving ADAM family metalloproteases and the γ-secretase complex, ultimately leading to the cytoplasmic release of the intracellular domain (NICD). This comprises a RAM domain, six ankyrin repeats between two nuclear localization sequences (NLS) and a transactivation domain. A PEST sequence is also present at the C-terminus of all four Notch receptors, with a transactivation domain present in Notch1 and 2. After cytoplasmic release, the NICD translocates (solid purple arrows) into the nucleus where it exerts its transcriptional activity to regulate target genes, such as ACTA2. Both Delta-like and Jagged ligands contain Delta-serrate-Lag2 (DSL) domains followed by a variable number of EGF-like repeats (8 for Delta-like1 and 4, and 6 for Delta-like3). An additional cysteine-rich domain is present in Jagged ligands, which also have 18 EGF-like repeats. The sites currently targeted for control of the Notch signal pathway in fibrosis are indicated in red.
Paper: Notch in fibrosis and as a target of anti-fibrotic therapy. Biao Hu, et al. Pharmacol Res. ;108:57-64. PMC5074914, F1
Pathway figure: Brief overview of the Notch pathway with indication of sites for targeted control of the Notch signaling pathway
